Organism: Homo sapiens
Source: miRTarBase
Content: experimentally tested microRNA to target interactions; genes are those of the organism named

Repressed targets with strong evidence (1):
- BCL6 (BCL6 transcription repressor): Luciferase reporter assay, Western blotting, qRT-PCR (site GAUACUGU); PMID 34504602

microRNA: miR‑144‑3p
